Organism: Homo sapiens

Regulation collected from pathway and interaction resources:
1. CTCF (Transcriptional repressor CTCF) induces transcription of [this gene product] [DoRothEA-A, JASPAR, ORegAnno, PAZAR, DoRothEA confidence A; PMID 22951020]

Intercellular roles and location: plasma membrane transmembrane, transmembrane

Target: SMIM7
Identifier: Q9BQ49
Protein name: Small integral membrane protein 7